Organism: Homo sapiens
Source: DisGeNet, disease

Members (12):
- AIF1, CALCA, FOS, GFAP, GRIN1, IL1B, MAPK1, MAPK3, MAPK8, MAPK9, PRKCG, TNF

Category: Secondary Trigeminal Neuralgia